L-Glutamine exchange in an organism that the file does not name
Subsystem of OptFlux repository model iAK692, a genome-scale metabolic model of an organism that the file does not name. It holds 2 reactions.

1. L-glutamine transport via diffusion (extracellular to periplasm) (GLNtex)
   L-glutamine [cytosol] <-> L-glutamine [extra_organism] Closed in the default model.

Boundary reactions, extra_organism, closed by default: L-glutamine.